Schematic representation of the effects of glutamate excitotoxicity, energy metabolism deficiency and axonopathy in ALS pathogenesis
Implications of white matter damage in amyotrophic lateral sclerosis. Ting Zhou, et al. Mol Med Rep. 2017 Oct;16(4):4379-4392. PMC5646997, F2

Schematic representation of the effects of glutamate excitotoxicity, energy metabolism deficiency and axonopathy in ALS pathogenesis. Dysfunction of glial cells results in the decreased expression of glutamate transporters, including GLT-1 and GLAST, leading to glutamate excitotoxicity. Although excitotoxicity can induce axonopathy and neuronal degeneration, interventions aimed at increasing BDNF production can attenuate excitotoxicity, enhance axonal repair and regrowth and eventually ameliorate the degeneration of motor neurons. Furthermore, glial cell dysfunction results in the downregulation of MCTs, thus impairing the axonal energy supply, which leads to axon loss and motor neuron degeneration. The BDNF signaling pathway is also implicated in MCT expression; however, further studies are required to investigate the molecular mechanisms that are involved. In addition, class 3 semaphorins are involved in oligodendroglial migration, and their dysregulation is implicated in remyelination impairments and axonopathy. ALS, amyotrophic lateral sclerosis; GLT, glutamate transporter; GLAST, glutamate aspartate transporter; BDNF, brain-derived neurotrophic factor; MCT, monocarboxylate transporter; Sema, semaphorin.

Possible Homo sapiens genes, matched automatically to the figure's text: SEMA3A, BDNF, SEMA3F
